ajmaline and sarpagine biosynthesis

Organisms with evidence: Rauvolfia serpentina
Source: PlantCyc 17.0

Identifier: PWY-5301
Pathway class: Terpenoid Alkaloid Biosynthesis; Indole Alkaloid Biosynthesis
Linked pathways: 3-α(S)-strictosidine -> secologanin and strictosidine biosynthesis
Expected taxonomic range: Apocynaceae
References: PMID 11985599, 15110860, 11937349, 12391554, 16133216, 12057637

Summary:
Ajmaline is a natural plant product accumulated in the Indian medicinal plant Rauvolfia serpentina. Ajmaline has been used as an anti-arrhythmic drug. The chemical is structurally very complex, harboring a six ring system with a total of nine chiral carbon atoms. A total chemical synthesis of ajmaline has not been exploited commercially. Ajmaline is commercially extracted from Rauvolfia roots. Most steps of the ajmaline biosynthesis pathway have been delineated, yet the biosynthetic sequence from strictosidine to geissoschizine remains to be completely elucidated. Strictosidine glucosidases from Rauvolfia serpentina and Catharanthus roseus were shown to deglucosylate strictosidine to its aglycone[PMID 11985599]. In addition, an enzyme activity has been detected from Catharanthus roseus cell extracts that under NADPH regenerating conditions, transforms 4,21-dehydrogeissoschizine to geissoschizine. The intermediate 16-epivellosimine also leads to the biosynthesis of the side product sarpagine in Rauvolfia. Rauvolfia plants accumulate ajmaline as a major alkaloid, whereas cell suspension cultures of Rauvolfia mainly accumulate the glucoalkaloid raucaffricine. Raucaffricine can be redirected to ajmaline biosynthesis by a highly specific glucosidase, raucaffricine glucosidase.

Reaction steps:
1. H2O + 3-α(S)-strictosidine => strictosidine aglycone + D-glucopyranose (EC 3.2.1.105; STRICTOSIDINE-BETA-GLUCOSIDASE-RXN)
   enzyme: strictosidine glucosidase [Rauvolfia serpentina], gene not recorded; inhibited by Cu2+; evidence: PMID 11985599. Note: A cDNA clone of strictosidine glucosidase was isolated from Rauvolfia serpentina. The cDNA was heterologously expressed in E.coli, the enzyme purified and the enzyme activity was subsequently assayed. The strictosidine glucosidase has a high degree of substrate specificity. Besides strictosidine, only 5-alpha-carboxystrictosidine can be accepted as an effective substrate. 18,19-dihydrostrictosidine and N-beta-acetylstrictosidine are much less effective substrates. The strictosidine glucosidase belongs to family 1 of glycosyl hydrolases. The molecular mass of the heterologously expressed protein is larger than 450 kDa.
2. strictosidine aglycone => cathenamine + H2O (RXN-8223; spontaneous)
3. cathenamine <=> 4,21-dehydrogeissoschizine (RXN-19979; spontaneous)
4. NADPH + 4,21-dehydrogeissoschizine => NADP+ + 19E-geissoschizine (EC 1.3.1.36; GEISSOSCHIZINE-DEHYDROGENASE-RXN)
   enzyme: geissoschizine dehydrogenase [Catharanthus roseus], gene not recorded. Note: A partially purified C. roseus geissoschizine dehydrogenase was shown specifically dehydrogenate geissoschizine.
   enzyme: geissoschizine dehydrogenase [Catharanthus roseus], gene not recorded
5. 19E-geissoschizine + a reduced [NADPH-hemoprotein reductase] + dioxygen => polyneuridine aldehyde + an oxidized [NADPH-hemoprotein reductase] + H2O (EC 1.14.19; RXN-8224)
   no enzyme is linked to this step in the database
6. H2O + polyneuridine aldehyde => methanol + CO2 + 16-epivellosimine (EC 3.1.1.78; 3.1.1.78-RXN)
   enzyme: polyneuridine aldehyde esterase [Rauvolfia serpentina], encoded by PNAE; evidence: PMID 10691977. Note: A polyneuridine aldehyde esterase was partially purified from Rauvolfia serpentina. Using the available partial polypeptide sequence, a cDNA clone of the enzyme has been isolated. Sequence indicates the polyneuridine aldehyde esterase belongs to the alpha/beta hydrolase super family. The cDNA was heterologously expressed in E.coli, purified, and the enzyme activity was subsequently assayed. The enzyme has exceptionally high substrate-specificity towards polyneuridine aldehyde. Other structurally similar esters are not accepted. A range of plant species was detected for the existence of polyneuridine aldehyde esterase activity. High enzyme activities were only present in species which are known to contain sarpagine, including Rauvolfia serpentina and Rauvolfia vomitoria. Catharanthus roseus only had trace level enzyme activity. It indicates polyneuridine aldehyde esterase occupies a central role in the biosynthesis of sarpagine type alkaloids.
7. 16-epivellosimine + acetyl-CoA => vinorine + coenzyme A (EC 2.3.1.160; 2.3.1.160-RXN)
   enzyme: vinorine synthase [Rauvolfia serpentina], encoded by VS; evidence: PMID 15110860. Note: A cDNA clone of vinorine synthase was isolated from Rauvolfia serpentina. The cDNA was heterologously expressed in E.coli, the enzyme purified and the enzyme activity was subsequently assayed. The enzyme catalyzes a reversible reaction and is highly substrate-specific with both directions. For the forward reaction, acetyl-CoA is the only coenzyme A ester accepted. 16-epivellosimine and its 11-methoxy-derivative gardneral are the only alkaloids accepted. Vinorine synthase is a novel member of the BAHD superfamily of acyltransferase. Site-directed mutagenesis of the Rauvolfia enzyme provided further evidence of the importance of the conserved motif SxL/I/VD near the N-terminus and the consensus sequence DFGWG near the C-terminus.
8. dioxygen + vinorine + a reduced [NADPH-hemoprotein reductase] => 21-epi-vomilenine + H2O + an oxidized [NADPH-hemoprotein reductase] (EC 1.14.14.104; 1.14.13.75-RXN)
   no enzyme is linked to this step in the database
9. 21-epi-vomilenine <=> vomilenine (RXN-19992; spontaneous)
10. vomilenine + NADPH + H+ => (20αS)-19,20--dihydrovomilenine + NADP+ (EC 1.3.1; RXN-19993)
   no enzyme is linked to this step in the database
11. (20αS)-19,20--dihydrovomilenine + NADPH + H+ => 17-O-acetylnorajmaline + NADP+ (EC 1.5.1; RXN-19994)
   no enzyme is linked to this step in the database
12. H+ + NADPH + vomilenine => NADP+ + 1,2-dihydrovomilenine (EC 1.5.1.32; 1.5.1.32-RXN)
   enzyme: vomilenine reductase [Rauvolfia serpentina], gene not recorded; inhibited by EDTA, p-hydroxymercuribenzoate; evidence: PMID 11937349. Note: A vomilenine reductase has been partially purified from Rauvolfia serpentina. It catalyzes the stereospecific formation of 2 beta(R)-1,2-dihydrovomilenine. 2 alpha(S)-1,2-dihydrovomilenine was never observed during the enzyme incubations. A range of plant species was surveyed for the existence of vomilenine reductase activity. Enzyme activities were only detected in ajmaline-accumulating plants belonging to the Apocynaceae family, such as R. serpentina, R. mannii, and R. mombasiana. Catharanthus, which also belongs to the Apocynaceae family but does not accumulates ajmaline, indeed did not have detectable vomilenine reductase activity. It indicates vomilenine reductase is an ajmaline pathway-specific enzyme.
   follows step 9
13. H+ + NADPH + 1,2-dihydrovomilenine => NADP+ + 17-O-acetylnorajmaline (EC 1.3.1.73; 1.3.1.73-RXN)
   enzyme: 1,2-dihydrovomilenine reductase [Rauvolfia serpentina], gene not recorded; evidence: PMID 12391554. Note: 1,2-dihydrovomilenine reductase has been partially purified from Rauvolfia serpentina. The enzyme activity only exists in ajmaline-accumulating plants, and thus is an ajmaline pathway-specific enzyme.
14. S-adenosyl-L-methionine + 17-O-acetylnorajmaline => 17-O-acetylajmaline + S-adenosyl-L-homocysteine + H+ (EC 2.1.1; RXN-8219)
   no enzyme is linked to this step in the database
   follows step 11
15. 17-O-acetylajmaline + H2O => ajmaline + acetate + H+ (EC 3.1.1.80; RXN-8222)
   enzyme: acetylajmalan esterase [Rauvolfia serpentina], encoded by AAE; evidence: PMID 16133216. Note: An acetylajmalan esterase was partially purified from Rauvolfia verticillata. Using the available partial polypeptide sequence, a cDNA clone of the enzyme has been isolated from Rauvolfia serpentina. The cDNA was heterologously expressed in tobacco and the enzyme activity was subsequently assayed. The enzyme has high substrate-specificity towards 17-O-acetylajmaline and 17-O-acetylnorajmaline. Other structurally similar alkaloids are not accepted.
   enzyme: acetylajmalan esterase [Rauvolfia serpentina], gene not recorded; evidence: PMID 2955586. Note: An acetylajmalan esterase was partially purified from Rauvolfia serpentina. The esterase exhibited an unusually high substrate selectivity and exclusively accepts acetylated ajmaline derivatives with the naturally occurring 2 beta(R)-configuration. The highest enzyme activity was present in leaves and cell suspension cultures of ajmaline accumulating Rauvolfia plants.
16. 17-O-acetylnorajmaline + H2O => norajmaline + acetate + H+ (EC 3.1.1.80; RXN-8220)
   enzyme: acetylajmalan esterase [Rauvolfia serpentina], encoded by AAE; evidence: PMID 16133216. Note: An acetylajmalan esterase was partially purified from Rauvolfia verticillata. Using the available partial polypeptide sequence, a cDNA clone of the enzyme has been isolated from Rauvolfia serpentina. The cDNA was heterologously expressed in tobacco and the enzyme activity was subsequently assayed. The enzyme has high substrate-specificity towards 17-O-acetylajmaline and 17-O-acetylnorajmaline. Other structurally similar alkaloids are not accepted.
   enzyme: acetylajmalan esterase [Rauvolfia serpentina], gene not recorded; evidence: PMID 2955586. Note: An acetylajmalan esterase was partially purified from Rauvolfia serpentina. The esterase exhibited an unusually high substrate selectivity and exclusively accepts acetylated ajmaline derivatives with the naturally occurring 2 beta(R)-configuration. The highest enzyme activity was present in leaves and cell suspension cultures of ajmaline accumulating Rauvolfia plants.
   follows step 11, 13
17. S-adenosyl-L-methionine + norajmaline => ajmaline + S-adenosyl-L-homocysteine + H+ (EC 2.1.1; RXN-8221)
   no enzyme is linked to this step in the database
18. vomilenine + dioxygen + a reduced [NADPH-hemoprotein reductase] => perakine + H2O + an oxidized [NADPH-hemoprotein reductase] (EC 1.14.14.104; RXN-19991)
   no enzyme is linked to this step in the database
   follows step 9
19. perakine + NADPH + H+ => raucaffrinoline + NADP+ (EC 1.1.1.317; RXN-12673)
   no enzyme is linked to this step in the database
20. UDP-α-D-glucose + vomilenine => H+ + raucaffricine + UDP (EC 2.4.1.219; 2.4.1.219-RXN)
   no enzyme is linked to this step in the database
   follows step 9
21. 16-epivellosimine => vellosimine (RXN-8225; spontaneous)
   follows step 6
22. H+ + NADPH + vellosimine => NADP+ + 10-deoxysarpagine (EC 1.1.1.273; 1.1.1.273-RXN)
   enzyme: vellosimine reductase [Rauvolfia serpentina], gene not recorded; inhibited by EDTA, o-phenanthroline, NADP+ (noncompetitive). Note: Vellosimine reductase has been partially purified from Rauvolfia serpentina. The enzyme has an rather broad substrate specificity. Vellosimine is, nonetheless, the best substrate among the 12 aldehydes tested. NADPH is absolutely required and cannot be replaced by NADH. The enzyme activity is dependent on the presence of beta-mercaptoethanol. The enzyme was found exclusively in plants belonging to the family Apocynaceae, specifically of tribes Rauvolfieae and Alstonieae which accumulate sarpagan alkaloids.
23. 10-deoxysarpagine + a reduced [NADPH-hemoprotein reductase] + dioxygen => sarpagine + an oxidized [NADPH-hemoprotein reductase] + H2O (EC 1.14.14.136; 1.14.13.91-RXN)
   enzyme: deoxysarpagine hydroxylase [Rauvolfia serpentina], gene not recorded; inhibited by NADP+ (competitive); evidence: PMID 12057637. Note: Deoxysarpagine hydroxylase activity was detected in the microsomal fraction of Rauvolfia serpentina cell cultures. It is a novel cytochrome P450-dependent monooxygenase. The enzyme activity was not detected in other plants including C. roseus.

Genes (3): PNAE, VS, AAE
